Reaction: 5S-rRNA precursor + 2 H2O = a mature 5S-rRNA + 2 a double-stranded oligonucleotide
Not balanced or not checked.
Compounds:
- 5S-rRNA precursor (MNXM14954; chebi:2136), C15H25O16P2*3, charge 0, SMILES [*][C@@H]1O[C@H](COP(=O)(O)O[C@H]2[C@@H](O)[C@H]([*])O[C@@H]2COP(=O)(O)O[C@H]2[C@@H](O)[C@H]([*])O[C@@H]2CO)[C@@H](O)[C@H]1O
- H2O (WATER; mnx:WATER), H2O, charge 0, SMILES [H]O[H]
- a mature 5S-rRNA (MNXM19251; metacycM:Mature-5S-rRNAs)
- a double-stranded oligonucleotide (MNXM741500; metacycM:Oligonucleotides), C30H42O32P6*10, charge -6, SMILES [*]O[C@H]1C[C@H]([*])O[C@@H]1COP(=O)([O-])O[C@H]1C[C@H]([*])O[C@@H]1COP(=O)([O-])O[C@H]1C[C@H]([*])O[C@@H]1COP(=O)([O-])O[*].[*]O[C@H]1C[C@H]([*])O[C@@H]1COP(=O)([O-])O[C@H]1C[C@H]([*])O[C@@H]1COP(=O)([O-])O[C@H]1C[C@H]([*])O[C@@H]1COP(=O)([O-])O[*]

The same reaction in each source database:
- MetaCyc: a 5S rRNA precursor + 2 H2O => a mature 5S-rRNA + 2 a double-stranded oligonucleotide

Names: ribonuclease M5
EC numbers: 3.1.26.8 (ribonuclease M5)
Source identifiers: MetaCyc 3.1.26.8-RXN
MetaNetX MNXR115282
